OR14A2: pathway-derived functional interactions
Reactome functional interaction network. Organism: Homo sapiens.

OR14A2 is functionally linked, without direction, to [same complex, shared input] GNAL, GNB1, GNG13.